Pathway figure: Metabolism-Protein Networks
Paper: Mechanism of Chinese Medicine Herbs Effects on Chronic Heart Failure Based on Metabolic Profiling. Kuo Gao, et al. Front Pharmacol. 2017;8:864. PMC5702651, F8

Caption: Metabolism-Protein Networks. Related proteins in Arachidonic acid metabolism pathway.
